YML131W (SGD:S000004600)
GO-CAM causal activity model. Organism: Saccharomyces cerevisiae S288C.

Annotated activities:
- YML131W has no recorded molecular function [no data found: GO_REF:0000015]
- YML131W has no recorded biological process [no data found: GO_REF:0000015]
Other statements:
- YML131W (located in cytoplasm) [high throughput direct assay: PMID 14562095]
- YML131W (located in cytosol) [high throughput direct assay: PMID 26928762]